MNXR200185: reaction in the MetaNetX namespace

Reaction: 2-allylmalonyl-CoA + TcsA polyketide synthase = 2-allylmalonyl-[TcsA polyketide synthase] + CoA
Mass and charge balanced.
Compounds:
- 2-allylmalonyl-CoA (MNXM1559958; metacycM:CPD-26199), C27H37N7O19P3S, charge -5, SMILES C=CCC(C(=O)[O-])C(=O)SCCNC(=O)CCNC(=O)[C@H](O)C(C)(C)COP(=O)([O-])OP(=O)([O-])OC[C@H]1O[C@@H](N2C=NC3=C2N=CN=C3N)[C@H](O)[C@@H]1OP(=O)([O-])[O-]
- TcsA polyketide synthase (MNXM1563140; metacycM:TcsA-PKS), C14H25N3O8PS*2, charge -1, SMILES [*]N[C@@H](COP(=O)([O-])OCC(C)(C)[C@@H](O)C(=O)NCCC(=O)NCCS)C([*])=O
- 2-allylmalonyl-[TcsA polyketide synthase] (MNXM1562597; metacycM:2-Carboxypent-4-enoyl-TcsA-PKS), C20H30N3O11PS*2, charge -2, SMILES [*]N[C@@H](COP(=O)([O-])OCC(C)(C)[C@@H](O)C(=O)NCCC(=O)NCCSC(=O)C(CC=C)C(=O)[O-])C([*])=O
- CoA (MNXM727276; chebi:57287), C21H32N7O16P3S, charge -4, SMILES CC(C)(COP(=O)([O-])OP(=O)([O-])OC[C@H]1O[C@@H](N2C=NC3=C2N=CN=C3N)[C@H](O)[C@@H]1OP(=O)([O-])[O-])[C@@H](O)C(=O)NCCC(=O)NCCS

The same reaction in each source database:
- MetaCyc RXN-23646: 2-allylmalonyl-[TcsA polyketide synthase] + coenzyme A => 2-allylmalonyl-CoA + TcsA polyketide synthase
